RHEA:45100: mitomycin 6-O-methyltransferase

Enzyme classification: EC 2.1.1.316, mitomycin 6-O-methyltransferase
Equation: 6-demethylmitomycin B + S-adenosyl-L-methionine = mitomycin B + S-adenosyl-L-homocysteine
Left side:
- 6-demethylmitomycin B [7-demethylmitomycin B(2−)]: CHEBI:84952; formula C15H15N3O6, charge -2; SMILES CC1=C([O-])C(=O)C2=C(C1=O)N1C[C@H]3[C@H](N3C)[C@]1(O)[C-]2COC(N)=O
- S-adenosyl-L-methionine [S-adenosyl-L-methionine zwitterion]: CHEBI:59789; formula C15H23N6O5S, charge 1; SMILES C[S+](CC[C@H]([NH3+])C(=O)[O-])C[C@H]1O[C@@H](n2cnc3c(N)ncnc32)[C@H](O)[C@@H]1O
Right side:
- mitomycin B [mitomycin B(1−)]: CHEBI:84590; formula C16H18N3O6, charge -1; SMILES COC1=C(C)C(=O)C2=C(C1=O)[C-](COC(N)=O)[C@@]1(O)[C@@H]3[C@H](CN21)N3C
- S-adenosyl-L-homocysteine [S-adenosyl-L-homocysteine zwitterion]: CHEBI:57856; formula C14H20N6O5S, charge 0; SMILES Nc1ncnc2c1ncn2[C@@H]1O[C@H](CSCC[C@H]([NH3+])C(=O)[O-])[C@@H](O)[C@H]1O
Reaction SMILES (left to right): [H][C@]12N(C)[C@@]1([H])CN1C3=C(C(=O)C([O-])=C(C)C3=O)[C-](COC(N)=O)[C@]12O.C[S+](CC[C@H]([NH3+])C(=O)[O-])C[C@H]1O[C@@H](N2C=NC3=C2N=CN=C3N)[C@H](O)[C@@H]1O>>[H][C@]12N(C)[C@@]1([H])CN1C3=C(C(=O)C(OC)=C(C)C3=O)[C-](COC(N)=O)[C@]12O.NC1=NC=NC2=C1N=CN2[C@@H]1O[C@H](CSCC[C@H]([NH3+])C(=O)[O-])[C@@H](O)[C@H]1O
Status: approved, chemically balanced.
Cross-references: MetaCyc RXN-16272; KEGG R11192

Enzymes curated in Swiss-Prot (1 proteins, 1 organisms):
- Streptomyces lavendulae: mmcR, Mitomycin biosynthesis 6-O-methyltransferase (Q9X5T6; experimental; PMID:17461583)

Literature: PMID:17461583, PMID:21538548
